# GOLPH3 (golgi phosphoprotein 3)

Organism: Homo sapiens
Source: PhosphoSitePlus regulatory sites

Modified sites with a known effect (2):
- T143 phosphorylation: ALKHVKEtQPPETVQ | domain GPP34 | function: activity, induced; molecular association, regulation | process: DNA repair, induced; signaling pathway regulation | protein binding: MYO18A (induced) | note: DNA-PK/GOLPH3/MYO18A pathway, Increased phosphorylation leads to DNA-damage-induced Golgi dispersion | PMID 24485452
- T148 phosphorylation: KETQPPEtVQNWIEL | domain GPP34 | function: activity, induced; molecular association, regulation | process: DNA repair, induced; signaling pathway regulation | protein binding: MYO18A (induced) | note: DNA-PK/GOLPH3/MYO18A pathway, Increased phosphorylation leads to DNA-damage-induced Golgi dispersion | PMID 24485452

Protein type: Mitochondrial
UniProt: Q9H4A6
